Organism: Homo sapiens

Complexes listed under this subunit:
[this subunit] x2 [PDB; PDB:5qbu, PDB:5qc6, PDB:2g7y, PDB:2h7j, PDB:9gj2, PDB:6yyq, PDB:2hh5, PDB:5qc8]

Subunit: CTSS